Target: ZNF679
Organism: Homo sapiens
Identifier: Q8IYX0
Protein name: Zinc finger protein 679

Regulation collected from pathway and interaction resources:
E2F4 (Transcription factor E2F4) regulates transcription of ZNF679 [HTRIdb; PMID 17531812]
Binding partners, no direction known: MDFI [HPRD, HuRI, IntAct, SPIKE; PMID 16189514, 32296183, 16713569]

Intercellular roles and location: intracellular